Enzyme: PTK2
Organism: Saccharomyces cerevisiae
Source: iPTMnet
Note: the organism is that of the substrates

Substrates (phosphorylation sites) (9):
- ABP1 (Abp1p): S26 (PhosphoGRID); T30 (PhosphoGRID); T31 (PhosphoGRID); PMID 21177495
- CLN2 (cyclin CLN2): S472 (PhosphoGRID); T468 (PhosphoGRID); Y464 (PhosphoGRID); PMID 20489023, 21177495
- NAP1 (histone chaperone NAP1): T20 (PhosphoGRID); T24 (PhosphoGRID); PMID 15665377, 17330950, 17563356, 18407956, 19684113, 19779198, 19795423, 19823750, 20489023, 20702584, 21177495
- PKH3 (protein kinase PKH3): S834 (PhosphoGRID); T832 (PhosphoGRID); PMID 20489023, 21177495
- PMA1 (H(+)-exporting P2-type ATPase PMA1): S899 (PhosphoGRID); PMID 16510118, 17287358, 17330950, 18407956, 19779198, 20702584, 21126336
- PTK2 (protein kinase PTK2): S711 (PhosphoGRID); S752 (PhosphoGRID); S755 (PhosphoGRID); PMID 17330950, 18407956, 19779198, 20489023, 20702584, 21126336, 21177495, 19795423, 19823750
- TCO89 (Tco89p): S497 (PhosphoGRID); S500 (PhosphoGRID); PMID 19779198, 21177495
- UTP14 (Utp14p): S488 (PhosphoGRID); S500 (PhosphoGRID); PMID 18407956, 19779198, 19795423, 19823750, 20702584, 21177495, 17563356
- VPS74 (Vps74p): S19 (PhosphoGRID); S23 (PhosphoGRID); PMID 11875433, 17287358, 17563356, 18407956, 21177495
